# QacR regulon

Organism: Corynebacterium urealyticum DSM 7109
Source: RegPrecise 3
Regulator type: Transcription factor
Regulation mode: repressor
Size: 2 genes in 1 operons
Method: comparative genomics reconstruction; positions are relative to the first gene's start codon

Regulated operons:
Operon qacA-qacR
  Site: ATAACTACACCATCCATCCGGTACACTTAC at -55 (score 7.1)
  qacA (cur_0020): Antiseptic resistance protein
  qacR (cur_0019): Drugs resistance transcriptional regulator protein QacR, TetR family

Biological process: Drug resistance
Regulator family: TetR
Regulator locus tag: cur_0019
Regulog: QacR - Corynebacteriaceae
